Organism: Homo sapiens
Source: miRTarBase
Content: experimentally tested microRNA to target interactions; genes are those of the organism named

Repressed targets with strong evidence (1):
- WNT2B (Wnt family member 2B): Luciferase reporter assay, Western blotting, qRT-PCR, Immunoprecipitaion (IP) (site CAAUGUCUUAGCCCCUCUCCUCU); PMID 36980789

Weak evidence from HITS-CLIP, PMID 19536157 (2):
CBLB, NPVF

Weak evidence from HITS-CLIP, PMID 23313552 (5):
ALG14 FLOT2 NDEL1 SLCO3A1 ZBTB44

Weak evidence from HITS-CLIP, PMID 23824327 (5):
CACNA1B, CHCHD5, EZH2, FAM53C, HMGCS1

Weak evidence from HITS-CLIP, PMID 27418678 (4):
EIF5A2, H4C3, PLSCR1, TRMT10C

Weak evidence from PAR-CLIP, PMID 20371350 (19):
ASTN2, CDC50B, CELSR2, CKAP2L, CPE, CPNE2, CRMP1, EIF1, HES6, METTL21A, PIGP, PRELP, RPH3A, RPP25, TMBIM4, TMEM184A, TRIM67, TUBB2A, ZNF85

Weak evidence from PAR-CLIP, PMID 21572407 (2):
- PPP1R3B (protein phosphatase 1 regulatory subunit 3B)
- RAD18 (RAD18 E3 ubiquitin protein ligase)

Weak evidence from PAR-CLIP, PMID 22012620 (6):
CELF1, EDA2R, IL17REL, SLC8A1, TMEM86A, TRIM71

Weak evidence from PAR-CLIP, PMID 22100165 (9):
APBB2 CAMK2N1 CTIF EMX1 IHH LUC7L3 PGRMC2 SH3TC2 TMEM50A

Weak evidence from PAR-CLIP, PMID 23446348 (4):
PSD3, ZNF783, FKBP1A, CDK2

Weak evidence from PAR-CLIP, PMID 23592263 (123):
ADD2, AFF2, AMER1, ARHGAP31, ARHGEF2, ARID1A, ARL6IP1, ATXN7L3, BACC1, BASP1, BBC3, BCL2L1, BDNF-AS, BSCL2, BTG2, C1orf226, C1RL, CASKIN1, CCL11, CDC42SE1, CDKN1A, CHAC1, CYP2W1, DNM2, EEF1A1,
EN2, FASTK, FOSL1, GATA6, GFRAL, GLI4, GNAI2, GPRC5A, GXYLT2, HAP1, HMGB3, HOXB5, HOXC13, IDH3A, IGFBP5, IL38, ILRUN, IRAG1, KBTBD3, KCND1, KLF16, LCE1A, LRRC20, MAPK1, MAZ,
MBD6, MCRIP1, METTL6, MIGA2, MLXIP, MRPL12, MYO1C, NCBP3, NFIC, NLRP2, NPTXR, NXN, PABPC1L2A, PABPC1L2B, PEDS1, PEDS1-UBE2V1, PEG10, PHF12, POU2F1, PROSER2, PRRC2B, PTGR3, PTPN14, RAB2A, RAD50,
RBM8A, RNF157, RUSF1, SACK1H, SAMD10, SBK1, SDC2, SEPTIN6, SH3RF1, SLC26A9, SLC29A2, SLC35H1, SLC38A4, SLC39A9, SLC4A2, SLC7A1, SLITRK5, SPATA6, SPOPL, STX6, SUGT1, SURF6, SYT7, TEX261, TIGD5,
TLE3, TNPO2, TNRC6B, TRIR, TSC22D1, UBE2V1, UBN2, UNC119B, UNC5B, USB1, VWA1, WFIKKN2, WIZ, WNT7B, XPOT, XRCC3, ZBTB45, ZFP91, ZMAT5, ZNF212, ZNF444, ZNF70, ZNF710

Weak evidence from PAR-CLIP, PMID 23708386 (1):
UCP2

Weak evidence from PAR-CLIP, PMID 24398324 (6):
- IKBKG (inhibitor of nuclear factor kappa B kinase regulatory subunit gamma)
- NCOA3 (nuclear receptor coactivator 3)
- TERB2 (telomere repeat binding bouquet formation protein 2)
- SRCAP (Snf2 related CREBBP activator protein)
- ZNF561 (zinc finger protein 561)
- REXO1 (RNA exonuclease 1 homolog)

Weak evidence from PAR-CLIP, PMID 26701625 (42):
- AP2M1 (adaptor related protein complex 2 subunit mu 1)
- ATXN1L (ataxin 1 like)
- CAMTA2 (calmodulin binding transcription activator 2)
- CBL (Cbl proto-oncogene)
- CCNB1IP1 (cyclin B1 interacting protein 1)
- COL1A1 (collagen type I alpha 1 chain)
- EIF4G1 (eukaryotic translation initiation factor 4 gamma 1)
- ELF3 (E74 like ETS transcription factor 3)
- EPB41L1 (erythrocyte membrane protein band 4.1 like 1)
- FZD7 (frizzled class receptor 7)
- GATA2 (GATA binding protein 2)
- GPR107 (G protein-coupled receptor 107)
- ING4 (inhibitor of growth family member 4)
- KANK2 (KN motif and ankyrin repeat domains 2)
- KDM2A (lysine demethylase 2A)
- KRT80 (keratin 80)
- LMNB2 (lamin B2)
- LNPEP (leucyl and cystinyl aminopeptidase)
- MEPCE (methylphosphate capping enzyme)
- MPP2 (MAGUK p55 scaffold protein 2)
- NAA40 (N-alpha-acetyltransferase 40, NatD catalytic subunit)
- NCS1 (neuronal calcium sensor 1)
- NDRG1 (N-myc downstream regulated 1)
- NHERF1 (NHERF family PDZ scaffold protein 1)
- NLGN2 (neuroligin 2)
- PABPN1 (poly(A) binding protein nuclear 1)
- PDLIM5 (PDZ and LIM domain 5)
- PFKFB3 (6-phosphofructo-2-kinase/fructose-2,6-biphosphatase 3)
- PLD3 (phospholipase D family member 3)
- PLK1 (polo like kinase 1)
- PTPN1 (protein tyrosine phosphatase non-receptor type 1)
- QSOX1 (quiescin sulfhydryl oxidase 1)
- RALBP1 (ralA binding protein 1)
- RHBDF2 (rhomboid 5 homolog 2)
- RPL13A (ribosomal protein L13a)
- S100A16 (S100 calcium binding protein A16)
- SEC16A (SEC16 homolog A, endoplasmic reticulum export factor)
- SF1 (splicing factor 1)
- TGFBR3L (transforming growth factor beta receptor 3 like)
- TSKU (tsukushi, small leucine rich proteoglycan)
- WDTC1 (WD and tetratricopeptide repeats 1)
- YWHAZ (tyrosine 3-monooxygenase/tryptophan 5-monooxygenase activation protein zeta)

Weak evidence from PAR-CLIP, PMID 27292025 (3):
ERGIC1, POGLUT3, MICAL2

microRNA: hsa-miR-4784
